MNXR165056: aryldialkylphosphatase

Reaction: ethanol (MNXM1108092) + H(+) (MNXM1) + bis(sec-butylsulfanyl)phosphinate (MNXM819487) = cadusafos (MNXM45175) + H2O (WATER)
Mass and charge balanced.
Compounds:
- ethanol (MNXM1108092; chebi:16236), C2H6O, charge 0, SMILES CCO
- H(+) (MNXM1; mnx:PROTON), H, charge 1, SMILES [H+]
- bis(sec-butylsulfanyl)phosphinate (MNXM819487; chebi:156217), C8H18O2PS2, charge -1, SMILES CCC(C)SP(=O)([O-])SC(C)CC
- cadusafos (MNXM45175; chebi:38588), C10H23O2PS2, charge 0, SMILES CCOP(=O)(SC(C)CC)SC(C)CC
- H2O (WATER; mnx:WATER), H2O, charge 0, SMILES [H]O[H]
EC numbers: 3.1.8.1 (aryldialkylphosphatase)

The same reaction in each source database:
- MetaCyc RXN-20735: cadusafos + H2O => bis(sec-butylsulfanyl)phosphinate + ethanol + H+
